MNXR167239: reaction in the MetaNetX namespace

Reaction: 2 Fe(II)-[cytochrome b5] (MNXM1090125) + pentadecanoyl-CoA (MNXM1370960) + O2 (MNXM735438) = 2 Fe(III)-[cytochrome b5] (MNXM1090126) + (9Z)-pentadecenoyl-CoA (MNXM146024) + 2 H2O (WATER)
Not balanced or not checked.
Compounds:
- Fe(II)-[cytochrome b5] (MNXM1090125; rheaG:10438)
- pentadecanoyl-CoA (MNXM1370960; chebi:74309), C36H60N7O17P3S, charge -4, SMILES CCCCCCCCCCCCCCC(=O)SCCNC(=O)CCNC(=O)[C@H](O)C(C)(C)COP(=O)([O-])OP(=O)([O-])OC[C@H]1O[C@@H](N2C=NC3=C2N=CN=C3N)[C@H](O)[C@@H]1OP(=O)([O-])[O-]
- O2 (MNXM735438; chebi:15379), O2, charge 0, SMILES O=O
- Fe(III)-[cytochrome b5] (MNXM1090126; rheaG:10439)
- (9Z)-pentadecenoyl-CoA (MNXM146024; chebi:74310), C36H58N7O17P3S, charge -4, SMILES CCCCC/C=C\CCCCCCCC(=O)SCCNC(=O)CCNC(=O)[C@H](O)C(C)(C)COP(=O)([O-])OP(=O)([O-])OC[C@H]1O[C@@H](N2C=NC3=C2N=CN=C3N)[C@H](O)[C@@H]1OP(=O)([O-])[O-]
- H2O (WATER; mnx:WATER), H2O, charge 0, SMILES [H]O[H]

The same reaction in each source database:
- Rhea 36955: pentadecanoyl-CoA + 2 Fe(II)-[cytochrome b5] + O2 + 2 H(+) = (9Z)-pentadecenoyl-CoA + 2 Fe(III)-[cytochrome b5] + 2 H2O
